S-(2-Hydroxyethyl)glutathione (cpd10572) in ModelSEED biochemistry

formula C12H20N3O7S, charge -1, mass 350.0; SMILES [NH3+][C@@H](CCC(=O)N[C@@H](CSCCO)C(=O)NCC(=O)[O-])C(=O)[O-]; InChIKey UUZCUSQQEJSIHR-YUMQZZPRSA-M

KEGG C14875

Formed in:
- H2O + Glutathione episulfonium ion <=> H+ + S-(2-Hydroxyethyl)glutathione (rxn04920)
- S-(2-Hydroxyethyl)-N-acetyl-L-cysteine => S-(2-Hydroxyethyl)glutathione (rxn04921)
Consumed in:
- S-(2-Hydroxyethyl)glutathione => 2 H+ + S-(Formylmethyl)glutathione (rxn04923)